Pathway figure: Aquaporins in sepsis- an update
Paper: Aquaporins in sepsis- an update. Katharina Rump, et al. Front Immunol. 2024;15(NA). PMC11560437, F4
Automatic matches of the figure's words to Homo sapiens gene names (unchecked): AQP1, AQP9, AQP3, SP1

Caption: Possible role of AQPs in immune metabolism in sepsis: AQP3 and AQP9 facilitate the influx of glycerol into cells, which is converted to glycerol-3-phosphate by glycerol kinase 2 and then to dihydroxyacetonephosphate (DHAP) by glycerol-3-phosphate dehydrogenase 1. DHAP is incorporated into glycolysis and could increase glycolysis and lactate production. Lactate leads to increased expression of AQP1. In addition, AQP3 can also transport H2O2 (reactive oxygen species; ROS), which increases HIF-1 alpha expression and nuclear translocation, which in turn increases AQP3 and glucose transporter type 1 (GLUT1) expression. Increased glycolysis further increases AQP3 expression via SP1 through the hexosamine biosynthetic pathway
